Causal activity model. Organism: Homo sapiens.

1. protein-macromolecule adaptor activity, enabled by SMDT1 [PMID 32494073]
   input: MICU1 [PMID 32494073]; MCU [PMID 32494073]
   occurs in: mitochondrial inner membrane [PMID 24231807, PMID 27099988]
   part of: cellular response to calcium ion starvation [PMID 32494073]
   directly positively regulates (+) step 2 (MICU1 calcium channel inhibitor activity) [PMID 32494073]

2. calcium channel inhibitor activity, enabled by MICU1 [PMID 32494073]
   input: MCU [PMID 32494073]
   occurs in: mitochondrial inner membrane [PMID 32494073]
   part of: cellular response to calcium ion starvation [PMID 32494073]
   directly negatively regulates (-) step 3 (MCU calcium channel activity) [PMID 32494073]

3. calcium channel activity, enabled by MCU [PMID 21685888, PMID 23755363, PMID 24560927]
   occurs in: mitochondrial inner membrane [PMID 21685886, PMID 21685888, PMID 23755363, PMID 24231807]
   part of: cellular response to calcium ion starvation (part of calcium import into the mitochondrion) [PMID 32494073]

Gene products: MCU, MICU1, SMDT1

Model: MICU1 inhibits mitochondrial calcium uptake by occluding MCU in absence of calcium (Human).